# Bach1 (BTB and CNC homology 1, basic leucine zipper transcription factor 1)

Organism: Mus musculus
Source: TRRUST v2
Content: regulatory links found by sentence-based text mining and checked by hand

Activated targets (1):
- Mmp1a (matrix metallopeptidase 1a (interstitial collagenase)): PMID 21873975

Repressed targets (3):
- Hmox1 (heme oxygenase 1): PMID 12356737, 15743416, 15809329, 16487038, 18426999, 19119918, 19282658, 19439223, 20501657, 22712528, 25391381, 25463280 and 2 more
- Trp53 (transformation related protein 53): PMID 22348305
- Hbb (hemoglobin beta chain complex): PMID 14660636, 15809329
